Relations of Homo sapiens SNORD13P3 in Comparative Toxicogenomics Database, through Pathway Commons

SNORD13P3 is affected by Lactic Acid [PMID 30851411].